Cefteram
KEGG drug group DG01208

[Class]
* Antibacterial
* DG01710  beta-Lactam antibiotic
* DG01714  Cephalosporin skeleton group
* DG01488  Cephem
* DG01804  Oxyimino beta-lactam

[Members]
* D07655  Cefteram (INN)
* D01686  Cefteram pivoxil (JP18)  <JP>

[Comment]
* ATC code: J01DD18
